The Cytomegalovirus (Human Herpesvirus 5) Glycoprotein gO (gO) Family (TC 1.G.22)

Transporter Classification Database family. Class 1: Channels/Pores; subclass 1.G: Viral Fusion Pores.

Feng and Jia 2016 described the molecular mechanisms of glycoprotein-induced fusion and entry of herpesviruses. gO or gL in part serves this function in Cytomegalovirus. The heterodimer, glycoprotein H-glycoprotein L, is required for the fusion of viral and plasma membranes leading to virus entry into the host cell. Membrane fusion is mediated by the fusion machinery composed at least of gB and the heterodimer gH/gL